LPS lipid A biosynthesis in Magnetococcus marinus (strain ATCC BAA-1437 / JCM 17883 / MC-1)

Class: Bacterial outer membrane biogenesis

Member: Lipid-A-disaccharide synthase, gene lpxB (Mmc1_1854), UniProt A0L8R9, EC 2.4.1.182
  a lipid X + a UDP-2-N,3-O-bis[(3R)-3-hydroxyacyl]-alpha-D-glucosamine = a lipid A disaccharide + UDP + H(+) [RHEA:67828]
  Evidence for the pathway: by sequence model
